Regulation of neuronal action potential enabled by arxa , gabrb3, grin1b, pnpo, scn1lab, and strada Drer
GO-CAM causal activity model. Organism: Danio rerio.

Activities:
1. activity of arxa [mutant phenotype: PMID 41118267]
   is causally upstream of or within regulation of neuronal action potential [mutant phenotype: PMID 41118267]
2. activity of gabrb3 [mutant phenotype: PMID 41118267]
   is causally upstream of or within regulation of neuronal action potential [mutant phenotype: PMID 41118267]
3. activity of grin1b [mutant phenotype: PMID 41118267]
   is causally upstream of or within regulation of neuronal action potential [mutant phenotype: PMID 41118267]
4. activity of pnpo [mutant phenotype: PMID 41118267]
   is causally upstream of or within regulation of neuronal action potential [mutant phenotype: PMID 41118267]
5. activity of scn1lab [mutant phenotype: PMID 41118267]
   is causally upstream of or within regulation of neuronal action potential [mutant phenotype: PMID 41118267]
6. activity of strada [mutant phenotype: PMID 41118267]
   is causally upstream of or within regulation of neuronal action potential [mutant phenotype: PMID 41118267]

Gene products: arxa, gabrb3, grin1b, pnpo, scn1lab, strada